Reaction: CH3-R + 1-Phenanthrol <-> Ciliary neurotrophic factor receptor alpha + 1-Methoxyphenanthrene (SABIO-RK)
Pathways: Microbial metabolism in diverse environments; Polycyclic aromatic hydrocarbon degradation
KEGG Reaction: R05657